RFPL3 (Homo sapiens): relations recorded in Comparative Toxicogenomics Database
This database curates links between chemicals and genes. Its gene-to-gene pairs are inferred by rule, often only because both genes are linked to the same chemical, so the cited papers may not show a direct effect.

RFPL3 has its expression controlled by NOG [PMID 27188386].
RFPL3 is affected by benzo[a]pyrene [PMID 27901495]; dorsomorphin [PMID 27188386]; hydroquinone O-beta-D-glucopyranoside [PMID 17103032]; valproic acid [PMID 26272509, 27188386, 29154799]; vorinostat [PMID 27188386].